Regulon: RocR regulon
Organism: Bacillus amyloliquefaciens FZB42
Source: RegPrecise 3
Regulator type: Transcription factor
Regulation mode: activator
Size: 7 genes in 3 operons
Method: comparative genomics reconstruction; positions are relative to the first gene's start codon
Biological process: Arginine degradation; Ornithine degradation
Effector: Ornithine; L-citrulline
Regulator family: Fis
Regulator locus tag: RBAM_037260
Regulog: RocR - Bacillales

Regulated operons:
- rocA-rocB-rocC. Sites: CGCAAAGA-(1)-ATTTTGCA at -199 (score 7.6); CGCAAAAT-(1)-TCTTTGCG at -165 (score 7.8). Genes: rocA (RBAM_034980): Delta-1-pyrroline-5-carboxylate dehydrogenase (EC 1.5.1.12); rocB (RBAM_034970): Putative N-deacylase involved in arginine and ornithine utilization; rocC (RBAM_034960): Arginine/ornithine permease.
- rocR. Site: CGCAAAAT-(1)-TTTTTGCG at -59 (score 8.7). Genes: rocR (RBAM_037260): Transcriptional activator of arginine utilization, Fis family.
- rocD-rocE-rocF. Site: CGCAAAAA-(1)-ATTTTGCG at -177 (score 8.7). Genes: rocD (RBAM_037250): Ornithine aminotransferase (EC 2.6.1.13); rocE (RBAM_037240): Arginine/ornithine/gamma-aminobutyrate permease; rocF (RBAM_037230): Arginase (EC 3.5.3.1).
